cacna1c (ZFIN:ZDB-GENE-020129-1)
Organism: Danio rerio
Type: Gene Ontology causal activity model

Annotated activities:
- cacna1c acts causally upstream of or within kidney development [PMID 24700505]
- cacna1c acts causally upstream of or within calcium ion import [PMID 23549079]
- cacna1c acts causally upstream of or within physiological cardiac muscle hypertrophy [PMID 25536179]
- cacna1c acts causally upstream of or within calcium ion transport [PMID 11702785]
- cacna1c acts causally upstream of or within embryonic cranial skeleton morphogenesis [PMID 23549079]
- cacna1c acts causally upstream of or within heart looping [PMID 24700505]
- cacna1c acts causally upstream of or within heart morphogenesis [PMID 11702785]
- cacna1c acts causally upstream of or within regulation of heart contraction [PMID 11702785]
- cacna1c has voltage-gated calcium channel activity [PMID 23549079]
Other statements:
- cacna1c (part of voltage-gated calcium channel complex) [PMID 11702785]